Organism: Mus musculus
Source: miRTarBase
Content: experimentally tested microRNA to target interactions; genes are those of the organism named

Repressed targets with strong evidence (5):
- Arl2 (ADP-ribosylation factor-like 2): Luciferase reporter assay, qRT-PCR, Western blot (site AACCCCACCAUGACCUGCUGCUG, AACCCCACCAUGACCUGCUGCUGCUAU); PMID 20007690
- Bcl2l2 (BCL2-like 2): Western blot (site UGUGGUGGGUUUUGGUGCUGCUG, CCAAGGUGCUAACAUUGCUGCUC); PMID 24070634
- Dedd (death effector domain-containing): ELISA, Flow cytometry, Luciferase reporter assay, Microarray, QRTPCR, Western blot; PMID 23517578
- Nr2c2 (nuclear receptor subfamily 2, group C, member 2): qRT-PCR, Western blot; PMID 27145790
- Syne1 (spectrin repeat containing, nuclear envelope 1): Luciferase reporter assay, Western blotting, qRT-PCR (site CAGCUUUCCUAUGGUGCUGCUC); PMID 38521778

Weak evidence from HITS-CLIP, PMID 19536157 (2):
- Bicd1 (BICD cargo adaptor 1)
- Irgq (immunity-related GTPase family, Q)

Weak evidence from HITS-CLIP, PMID 21258322 (15):
Mapkap1 Nucleolin Idua Klc1 Bcl11b Dhdh Bri3bp Tifab Pacsin2 Trim2 Lpcat2b Fbxo21 Armcx6 Fgd4 Tacc1

Weak evidence from HITS-CLIP, PMID 23597149 (6):
- Angel1 (angel homolog 1)
- Ddx19b (DEAD box helicase 19b)
- Itgav (integrin alpha V)
- Pomk (protein-O-mannose kinase)
- Sorcs2 (sortilin-related VPS10 domain containing receptor 2)
- Spsb4 (splA/ryanodine receptor domain and SOCS box containing 4)

Weak evidence from HITS-CLIP, PMID 25083871 (3):
Creb5, Erlin2, Rnf168

microRNA: mmu-miR-15b-5p
